A mathematical model


Rules and equations
- d(praf)/dt = k_fraf * delay(5, 25) * raf - k_braf * praf
- d(mapkk)/dt = (-k_fmapkk) * praf * mapkk / (mapkk + k_1mkk) + k_bmapkk * pmapkk / (pmapkk + k_2mkk)
- d(ppmapkk)/dt = k_fmapkk * praf * pmapkk / (pmapkk + k_1mkk) - k_bmapkk * ppmapkk / (ppmapkk + k_2mkk)
- d(mapk)/dt = (-k_fmapk) * ppmapkk * mapk / (mapk + k_1mk) + k_bmapk * pmapk / (pmapk + k_2mk)
- d(ppmapk)/dt = k_fmapk * ppmapkk * pmapk / (pmapk + k_1mk) - k_bmapk * ppmapk / (ppmapk + k_2mk)
- d(camp)/dt = lamda * 5 / (5 + k_5ht) - k_bcamp * camp
- d(pkar)/dt = k_fpka * pkarc * camp^2 - k_bpka * pkar * pkac
- d(pkarc)/dt = (-k_fpka) * pkarc * camp^2 + k_bpka * pkar * pkac
- d(pkac)/dt = k_fpka * pkarc * camp^2 - k_bpka * pkar * pkac
- d(pcreb1)/dt = k_phosc1 * pkaca * creb1 - k_dephc1 * pcreb1
- d(pcreb2)/dt = k_phosc2 * ppmapk * creb2 - k_dephc2 * pcreb2
- d(cebp)/dt = v_xcbp * f5^2 / k_xcbp / (1 + f5^2 / k_xcbp + f6^2 / k_ycbp) - k_dxcbp * cebp - (k_phosc3 * ppmapk * cebp - k_dephc3 * pcebp)
- d(pcebp)/dt = k_phosc3 * ppmapk * cebp - k_dephc3 * pcebp - k_dz2 * pcebp
- d(variable not named in the file)/dt = 50 * (on0 * heav(t - t2) * heav(t2 + 5 - t) + on1 * heav(t - t2 - inter1) * heav(inter1 + 5 + t2 - t) + on2 * heav(t - t2 - inter1 - inter2) * heav(inter1 + inter2 + 5 + t2 - t) + on3 * heav(t - t2 - inter1 - inter2 - inter3) * heav(inter1 + inter2 + inter3 + 5 + t2 - t) + on4 * heav(t - t2 - inter1 - inter2 - inter3 - inter4) * heav(inter1 + inter2 + inter3 + inter4 + 5 + t2 - t)) * turnon - 5
- raf = raf_total - praf
- pmapkk = mapkk_tt - mapkk - ppmapkk
- pmapk = mapk_tt - ppmapk - mapk
- pkaca = pkac / 3.8
- inducer = pkaca * ppmapk
- creb1 = 0.05 - pcreb1
- creb2 = 0.05 - pcreb2
- f5 = pcreb1
- f6 = creb2
- cbp = 1
- kcbp = 20
- v_xcbp = 20 * cbp / (kcbp + cbp)
- inter1 = 5 * (1 + a1)
- inter2 = 5 * (1 + a2)
- inter3 = 5 * (1 + a3)
- inter4 = 5 * (1 + a4)
- (variable not named in the file) = t - t2
- (variable not named in the file) = 5
- (variable not named in the file) = a1
- (variable not named in the file) = a2
- (variable not named in the file) = a3
- (variable not named in the file) = a4
- (variable not named in the file) = inducer
- (variable not named in the file) = pkaca
- (variable not named in the file) = ppmapk
- (variable not named in the file) = cebp + pcebp
- (variable not named in the file) = pcebp
- a4 = step - 10 * flr(step / 10)
- a3 = flr((step - 100 * flr(step / 100)) / 10)
- a2 = flr((step - 1000 * flr(step / 1000)) / 100)
- a1 = flr(step / 1000)
- t = time

Functions
- max(x, y) = {x if x > y; otherwise y}
- min(x, y) = {x if x < y; otherwise y}
- heav(x) = {0 if x < 0; 0.5 if x = 0; 1 if x > 0; otherwise 0}
- mod(x, y) = {x - y * ceiling(x / y) if x < 0 xor y < 0; otherwise x - y * floor(x / y)}

Parameters
k_fraf (k_fraf = 0.004) = 0.004; k_braf (k_braf = 0.1) = 0.1; raf_total (raf_total = 0.5) = 0.5; k_fmapkk (k_fmapkk = 0.41) = 0.41; k_bmapkk (k_bmapkk = 0.04) = 0.04; k_1mkk (k_1mkk = 0.20) = 0.2; k_2mkk (k_2mkk = 0.19) = 0.19; mapkk_tt (mapkk_tt = 0.5) = 0.5; k_fmapk (k_fmapk = 0.41) = 0.41; k_bmapk (k_bmapk = 0.12) = 0.12; k_1mk (k_1mk = 0.19) = 0.19; k_2mk (k_2mk = 0.21) = 0.21
mapk_tt (mapk_tt = 0.5) = 0.5; lamda (lamda = 3.64) = 3.64; k_bcamp (k_bcamp = 1) = 1; k_5ht (k_5ht = 85) = 85; k_fpka (k_fpka = 20) = 20; k_bpka (k_bpka = 12) = 12; praf (praf = 0) = 0; mapkk (mapkk = 0.5) = 0.5; ppmapkk (ppmapkk = 0) = 0; mapk (mapk = 0.5) = 0.5; ppmapk (ppmapk = 0) = 0; pkac (pkac = 0) = 0
camp (camp = 0) = 0; pkar (pkar = 0) = 0; pkarc (pkarc = 4) = 4; k_phosc1 (k_phosc1 = 0.15) = 0.15; k_dephc1 (k_dephc1 = 0.05) = 0.05; k_phosc2 (k_phosc2 = 3.5) = 3.5; k_dephc2 (k_dephc2 = 0.5) = 0.5; k_xcbp (k_xcbp = 0.00009) = 9e-05; k_ycbp (k_ycbp = 0.00001) = 1e-05; k_dxcbp (k_dxcbp = 0.075) = 0.075; k_dz2 (k_dz2 = 0.0015) = 0.0015; k_phosc3 (k_phosc3 = 0.25) = 0.25
k_dephc3 (k_dephc3 = 0.5) = 0.5; pcreb1 (pcreb1 = 0) = 0; pcreb2 (pcreb2 = 0) = 0; cebp (cebp = 0) = 0; on0 (on0 = 1) = 1; on1 (on1 = 1) = 1; on2 (on2 = 1) = 1; on3 (on3 = 1) = 1; on4 (on4 = 1) = 1; turnon (turnon = 1) = 1; t1 (t1 = 2995) = 2995; t2 (t2 = 2910) = 2910
step (step = 1131) = 1131; pcebp = 0

This is LiuEtAl2013.ode (SBML model, repository matthiaskoenig/sbmlutils).



XPP model
This model was converted from XPP ode format to SBML using sbmlutils-0.1.5a6.
# XPP has its own rule of naming parameters, so the parameter names in this code might be different from those in the paper.
# Equations of PKA and ERK dynamics are same as the ones in Nature Neuroscience paper
pRaf'=(K_fRaf*(delay(5HT, 25)))*Raf-K_bRaf*pRaf Raf=Raf_total-pRaf
MAPKK'=-K_fMAPKK*pRaf*(MAPKK/(MAPKK+K_1mkk))+K_bMAPKK*(pMAPKK/(pMAPKK+K_2mkk))
ppMAPKK'=K_fMAPKK*pRaf*(pMAPKK/(pMAPKK+K_1mkk))-K_bMAPKK*(ppMAPKK/(ppMAPKK+K_2mkk))
pMAPKK=MAPKK_tt-MAPKK-ppMAPKK
MAPK'=-K_fMAPK*ppMAPKK*(MAPK/(MAPK+K_1mk))+K_bMAPK*(pMAPK/(pMAPK+K_2mk)) ppMAPK'=K_fMAPK*ppMAPKK*(pMAPK/(pMAPK+K_1mk))-K_bMAPK*(ppMAPK/(ppMAPK+K_2mk)) pMAPK=MAPK_tt-ppMAPK-MAPK
cAMP'=lamda*(5HT/(5HT+K_5HT))-K_bcamp*cAMP
PKAR'=K_fpka*PKARC*cAMP^2-K_bpka*PKAR*PKAC
PKARC'=-K_fpka*PKARC*cAMP^2+K_bpka*PKAR*PKAC
PKAC'=K_fpka*PKARC*cAMP^2-K_bpka*PKAR*PKAC
p K_fRaf=0.004 p K_bRaf=0.1 p Raf_total=0.5
p K_fMAPKK=0.41 p K_bMAPKK=0.04 p K_1mkk=0.20 p K_2mkk=0.19 p MAPKK_tt=0.5
p K_fMAPK=0.41 p K_bMAPK=0.12 p K_1mk=0.19 p K_2mk=0.21 p MAPK_tt=0.5
p lamda=3.64 p K_bcamp=1 p K_5HT=85
p K_fpka=20 p K_bpka=12
# PKACA is the activity of PKA, calculated in the way as described in Muller and Carew 1998. # 3.8 is the maximal PKAC.
PKACA=PKAC/3.8 inducer=PKACA*ppMAPK
init pRaf=0 init MAPKK=0.5 init ppMAPKK=0 init MAPK=0.5 init PPMAPK=0
init PKAC=0 init cAMP=0 init PKAR=0 init PKARC=4
# the following are the equations of CREB1, CREB2, and CEBP
#phosphorylated CREB1 protein pCREB1'=K_phosC1*PKACA*CREB1-K_dephC1*pCREB1
#phosphorylated CREB2 protein pCREB2'=K_phosC2*ppMAPK*CREB2-K_dephC2*pCREB2
CREB1=0.05-pCREB1 CREB2=0.05-pCREB2
p K_phosC1=0.15 p K_dephC1=0.05
p K_phosC2=3.5 p K_dephC2=0.5
#synthesis OF CEBP protein CEBP'=((V_xCBP*((f5^2/K_xCBP)/(1+f5^2/K_xCBP+f6^2/K_yCBP)))-K_dxCBP*CEBP)-(K_phosC3*ppMAPK*CEBP-K_dephC3*pCEBP)
#phosphorylated CEBP protein pCEBP'=(K_phosC3*ppMAPK*CEBP-K_dephC3*pCEBP-K_dZ2*pCEBP)
f5=pCREB1 f6=CREB2
# CBP would be reduced to 0.65 when CBP knockdown was simulated. CBP=1
# we do not know the binding affinity of CBP, so we actually tried different Kcbp, ranging from 1 to 20. # We found that varying Kcbp did not change the rank of the Rescue Protocol in 10000 protocols, which always ended up as the one with highest peak pCEBP. # Varying Kcbp, we got different numbers of potential rescue protocols. The maximum number of potential rescue protocols we got was 421.
Kcbp=20
v_xCBP=20*(CBP/(Kcbp+CBP))
# parameters K5 and K6 in J Neurosci. paper are the square root of K_xCBP and K_yCBP. p K_xCBP=0.00009 p K_yCBP=0.00001
p K_dxCBP=0.075 p K_dZ2=0.0015
p K_phosC3=0.25 p K_dephC3=0.5
#init pCREB1, pCREB2, CEBP init pCREB1=0 init pCREB2=0 init CEBP=0
# 5 pulses of 5-HT 5HT'=50*(on0*heav(t-t2)*heav(t2+5-t)+on1*heav(t-t2-inter1)*heav(inter1+5+t2-t)+on2*heav(t-t2-inter1-inter2)*heav(inter1+inter2+5+t2-t)+on3*heav(t-t2-inter1-inter2-inter3)*heav(inter1+inter2+inter3+5+t2-t)+on4*heav(t-t2-inter1-inter2-inter3-inter4)*heav(inter1+inter2+inter3+inter4+5+t2-t))*turnon-5HT
# calculation of ISIs inter1=5*(1+a1)
inter2=5*(1+a2)
inter3=5*(1+a3)
inter4=5*(1+a4)
# on0 - on4 control how many pulses of 5-HT we will use p on0=1 p on1=1 p on2=1 p on3=1 p on4=1
p turnon=1 p t1=2995 p t2=2910
aux 1=(t-t2) aux 4=5HT aux 7=a1 aux 8=a2 aux 9=a3 aux 10=a4 aux 13=inducer aux 14=PKACA aux 15=ppMAPK auX 17=CEBP+pCEBP aux 18=pCEBP
p step=1131
# This is how we code 10,000 protocols a4=(step-10*flr(step/10)) a3=flr((step-100*flr(step/100))/10) a2=flr((step-1000*flr(step/1000))/100) a1=flr(step/1000)
@ total=4000, xlo=0, xhi=5000, ylo=0, yhi=10, bounds=10e30, MAXSTOR=1300000,xp=vs, yp=mk,nout=250, dt=0.01, @ delay=6000 #@ output=test.txt
# This is how we run 10,000 simulations. @ RANGE=1, RANGEOVER=step, RANGESTEP=10000, RANGELOW=0, RANGEHIGH=10000, RANGERESET=yes, RANGEOLDIC=yes, output=test
This file has been produced by sbmlutils.
Copyright © 2017 Matthias Koenig
Redistribution and use of any part of this model, with or without modification, are permitted provided that the following conditions are met:
Redistributions of this SBML file must retain the above copyright notice, this list of conditions and the following disclaimer.
Redistributions in a different form must reproduce the above copyright notice, this list of conditions and the following disclaimer in the documentation and/or other materials provided with the distribution.